Pathway figure: Heme biosynthetic pathway and experimental porphyria models
Paper: Porphyrin-Induced Protein Oxidation and Aggregation as a Mechanism of Porphyria-Associated Cell Injury. Dhiman Maitra, et al. Cell Mol Gastroenterol Hepatol. 2019;8(4):535-548. PMC6820234, F1
Automatic matches of the figure's words to Homo sapiens gene names (unchecked): HMBS, UROS, FECH, ABCB6, PPOX, CPOX, UROD, ABCG2, AIP, CTNNB1, DDC, MPO

Caption: The heme biosynthetic pathway and experimental porphyria models. (A) Heme biosynthesis starts in mitochondria, where ALAS condenses glycine and succinyl Co-A to form the first committed metabolite of the pathway, ALA, that exits mitochondria through an unidentified transporter/channel to the cytosol. In the cytosol, 2 molecules of ALA are cyclized by porphobilinogen synthase (PBGS) to form the monopyrrole, porphobilinogen (PBG). Next, 4 molecules of PBG are joined by the hydroxymethylbilane synthase (HMBS) to form the linear tetrapyrrole, hydroxymethylbilane (HMB). Ring closure of HMB by uroporphyrinogen synthase (UROS) forms the first cyclic tetrapyrrole of the pathway, uroporphyrinogen III, which is decarboxylated by UROD to form coproporphyrinogen III. Coproporphyrinogen III enters the mitochondria through ABCB6, where it is oxidized by coproporphyrinogen oxidase (CPOX) to protoporphyrinogen IX, which is further oxidized by protoporphyrinogen oxidase (PPOX) to form PP-IX. In the last step of the pathway, FECH inserts Fe into the PP-IX molecule to form heme. Heme and PP-IX can be exported from mitochondria through the transporter FLVCR1b, and exported outside the cell by FLVCR1a, , and ABCG2/BRCP. In addition to heme and PP-IX, ABCG2/BRCP exports other cytosolic mono/tetrapyrroles including PBG, Uro, and Copro. (B) Summary of the experimental models used to study porphyria. (C) Mechanism of DDC-mediated disruption of the hepatic heme biosynthesis that leads to porphyrin accumulation and protein aggregation in mouse liver. DDC methylates hepatocyte heme to form NMP (a potent ferrochelatase inhibitor). Methylation of the nitrogen atom of the pyrrole ring disrupts the Fe coordination and free Fe is released. Heme depletion, in turn, activates ALAS by the removing the feedback inhibitory effect of heme on ALAS. Thus DDC through a combination of ferrochelatase inhibition (by NMP) and de-repressing ALAS (by decreasing heme levels), causes a buildup of porphyrins. In addition, hepatic inflammation-induced ROS including hypochlorous acid (HOCl) (from myeloperoxidase [MPO]) and superoxide (O–2) (from reduced nicotinamide adenine dinucleotide phosphate oxidase) react with free iron and generate (by the Fenton reaction) other potent oxidants, such as a hydroxyl radical (OH•), which oxidize proteins and subsequently lead to protein-porphyrin aggregate formation. Through these combined actions, DDC feeding leads to hepatic porphyrin accumulation and liver damage. Hepatic Cyp3A1 metabolizes DDC to its inactive form DDCox, thereby diminishing the effect of DDC. β-catenin modulates DDC-mediated porphyrin accumulation, protein aggregation and liver damage by blocking Cyp3A1, thereby increasing the porphyrinogenic potency of DDC.
